EC 1.3.7.2: 15,16-dihydrobiliverdin:ferredoxin oxidoreductase (BRENDA)
Reaction: 15,16-dihydrobiliverdin + oxidized ferredoxin = biliverdin IXalpha + reduced ferredoxin
Class: Oxidoreductases > Acting on the CH-CH group of donors > With an iron-sulfur protein as acceptor
Synonyms: 15,16-DHBV:ferredoxin oxidoreductase, ferredoxin-dependent bilin reductase, ferredoxin:15,16-dihydrobiliverdin oxidoreductase, oxidoreductase, ferredoxin:15,16-dihydrobiliverdin, PebA
KEGG pathways: Biosynthesis of secondary metabolites; Porphyrin metabolism
MetaCyc pathways: phycoerythrobilin biosynthesis I; phycourobilin biosynthesis

Protein:
- Microchaete diplosiphon, Synechococcus sp., Synechococcus sp. WH8020, Guillardia theta, Bradyrhizobium sp. ORS 278 [Alvey 2003, Dammeyer 2006, Overkamp 2014, Ledermann 2018]
- strain SS120, strain MED4; Prochlorococcus sp. [Frankenberg 2001]
- strain WH8020, strain WH8102; Synechococcus sp. [Frankenberg 2001]
- pebA (Q02189); Synechococcus sp., Synechococcus sp. WH8020, Synechococcus sp. WH 8020 [Overkamp 2014, Aras 2020, Sommerkamp 2019]
- pebA (Q02189) (gene pebA); Synechococcus sp., Synechococcus sp. WH8020 [Busch 2011]
- pebA (Q6UR88); Microchaete diplosiphon, Microchaete diplosiphon Fd33 [Dammeyer 2006]
- pebA (Q93TL6); Nostoc punctiforme [Frankenberg 2001]

Natural substrates and products:
- 15,16-dihydrobiliverdin + oxidized ferrdoxin <=> biliverdin IXalpha + reduced ferrdoxin (the 15,16-DHBV:ferredoxin oxidoreductase PebA reduces biliverdin IXalpha at the C15C16 double bond to produce 15,16-dihydrobiliverdin); Synechococcus sp., Synechococcus sp. WH8020 [Busch 2011]
- 15,16-dihydrobiliverdin + oxidized ferredoxin -> biliverdin IXa + reduced ferredoxin (biosynthesis of bilin pigments, functions with EC1.3.7.3. as a dual enzyme complex in the conversion of biliverdin IXa into phycoerythrobilin); Synechococcus sp., Synechococcus sp. WH8102 [Frankenberg 2001]
- biliverdin IXalpha + reduced ferredoxin -> 15,16-dihydrobiliverdin + oxidized ferredoxin; Microchaete diplosiphon, Bradyrhizobium sp. ORS 278, Synechococcus sp. WH 8020 [Alvey 2003, Ledermann 2018, Aras 2020, Sommerkamp 2019]

Substrates and products:
- does not convert 3E-phycocyanobilin; Microchaete diplosiphon, Microchaete diplosiphon Fd33 [Dammeyer 2006]
- does not convert phycocyanobilin; Synechococcus sp., Synechococcus sp. WH8020 [Dammeyer 2006]
- 15,16-dihydrobiliverdin + oxidized ferrdoxin <=> biliverdin IXalpha + reduced ferrdoxin (the 15,16-DHBV:ferredoxin oxidoreductase PebA reduces biliverdin IXalpha at the C15C16 double bond to produce 15,16-dihydrobiliverdin, assay under anaerobic conditions); Synechococcus sp., Synechococcus sp. WH8020 [Busch 2011]
- 15,16-dihydrobiliverdin + oxidized ferredoxin -> biliverdin IXa + reduced ferredoxin; Synechococcus sp., Nostoc punctiforme, Synechococcus sp. WH8102 [Frankenberg 2001]
- 15,16-dihydrobiliverdin + reduced ferredoxin <=> phycoerythrobilin + oxidized ferredoxin; Microchaete diplosiphon, Microchaete diplosiphon Fd33 [Dammeyer 2006]
- biliverdin IXa + reduced ferredoxin <=> 15,16-dihydrobiliverdin + oxidized ferredoxin; Synechococcus sp., Microchaete diplosiphon, Synechococcus sp. WH8020, Microchaete diplosiphon Fd33 [Dammeyer 2006]
- biliverdin IXalpha + reduced ferredoxin -> 15,16-dihydrobiliverdin + oxidized ferredoxin; Guillardia theta, Synechococcus sp., Synechococcus sp. WH8020, Synechococcus sp. WH 8020 [Overkamp 2014, Aras 2020]
- phytochromobilin + biliverdin IXa + reduced ferredoxin <=> phycoerythrobilin; Synechococcus sp., Synechococcus sp. WH8020 [Dammeyer 2006]

Cofactors:
- insensitivity toward metal chelators like 0.01 mM EDTA, 0.005 mM o-phenanthroline, or 0.005 mM 2,2'-dipyridyl; Microchaete diplosiphon [Dammeyer 2006]
- Ferredoxin; Synechococcus sp., Microchaete diplosiphon, Bradyrhizobium sp. ORS 278, Synechococcus sp. WH 8020 [Frankenberg 2001, Dammeyer 2006, Busch 2011, Ledermann 2018, Aras 2020]
- Ferredoxin (ferredoxin from Synechococcus sp. PCC7002 is used in the enzyme assay); Synechococcus sp. WH 8020 [Sommerkamp 2019]
- NADP+; Synechococcus sp., Microchaete diplosiphon [Dammeyer 2006]
- NADPH (reaction depends on NADPH regenerating system); Synechococcus sp. [Frankenberg 2001]

Metals and ions:
- Fe2+ (in cofactor ferredoxin); Bradyrhizobium sp. ORS 278, Synechococcus sp. WH 8020 [Ledermann 2018, Sommerkamp 2019]
- Fe2+ in cofactor ferredoxin; Synechococcus sp. WH 8020 [Aras 2020]

Function:
- a conserved aspartate-histidine pair is critical for activity of PcyA. PcyA contains the catalytic Asp-His-Glu triad. Strutcure comparisons of FDBRs, PcyA and PcyX, overview. Ile86 in PcyA is replaced by Met67, whereas Val90 is substituted by Cys71 in PcyX. Both are strictly conserved in all PcyX sequences, but small hydrophobic residues in all other FDBR. Due to the disorder on the distal side of the binding pocket, residues corresponding to Asn219 in PcyA or to Asp206 in PebS are not visible in our PcyX structure. Glu76 of PcyA is central for exovinyl-reduction; Bradyrhizobium sp. ORS 278 [Ledermann 2018]
- structure comparisons of Synechococcus WH8020 PebA and Guillardia theta PebB, overview. The Asp-99/Asp-219 pair is structurally conserved in most FDBRs, while the corresponding residues are relevant for PebB, for PebA only the homologue of Asp99 (Asp84) is essential for catalytic activity. The homologue of Asp219 (Asp205) is not essential and is rotated out of the active site. PebB binds DHBV analogous to the binding of BV in PebA/PebS; Synechococcus sp. WH 8020 [Sommerkamp 2019]
- the highly conserved aspartate residue Asp105 is critical for the reduction. In addition to the importance of certain catalytic residues, the shape of the active site and consequently the binding of the substrate highly determines the catalytic properties; Synechococcus sp. [Busch 2011]
- evolution (ferredoxin-dependent bilin reductases (FDBRs) are a class of enzymes reducing the heme metabolite biliverdin IXa (BV) to form open-chain tetrapyrroles used for light-perception and light-harvesting in photosynthetic organisms. Evolution and molecular mechanism of four-electron reducing ferredoxin-dependent bilin reductases from oceanic phages, overview. PcyX is originally identified from metagenomics data derived from phage. PcyA (EC 1.3.7.2) is the closest relative catalysing the reduction of biliverdin (BV) to phycocyanobilin. But PcyX converts the same substrate to phycoerythrobilin, resembling the reaction catalysed by cyanophage PebS. But the change in regiospecificity from PcyA to PcyX is not only caused by individual catalytic amino acid residues. Rather the combination of the architecture of the active site with the positioning of the substrate triggers specific proton transfer yielding the individual phycobilin products. Phylogenetic analysis and tree suggest PcyX sequences forming a distinct clade); Bradyrhizobium sp. ORS 278 [Ledermann 2018]
- evolution (the enzyme belongs to the ferredoxin-dependent bilin reductase family. All members of the FDBR family are radical enzymes); Synechococcus sp. [Busch 2011]
- metabolism (PebB, phycoerythrobilinPEB:ferredoxin oxidoreductase, EC 1.3.7.3, acts in tandem with PebA, 15,16-DHBV:ferredoxin oxidoreductase, which reduces biliverdin IXalpha at the C15-C16 double bond to produce 15,16-dihydrobiliverdin. Both enzymes function in close contact for metabolic channeling of 15,16-dihydrobiliverdin); Synechococcus sp. [Busch 2011]
- metabolism (phycobilins are light-harvesting pigments of cyanobacteria, red algae, and cryptophytes. The biosynthesis of phycoerythrobilin (PEB) is catalyzed by the subsequent action of two ferredoxin-dependent bilin reductases (FDBRs). 15,16-Dihydrobiliverdin (DHBV):ferredoxin oxidoreductase (PebA) catalyzes the two-electron reduction of biliverdin IXalpha to 15,16-DHBV, and PEB:ferredoxin oxidoreductase (PebB) reduces this intermediate further to PEB. The biosynthetic intermediate DHBV is transferred via proximity channeling to PEB:ferredoxin oxidoreductase (PebB)); Synechococcus sp. WH 8020 [Sommerkamp 2019]
- metabolism during the biosynthesis of light-harvesting phycobilins in cyanobacteria, two members of the ferredoxin-dependent bilin reductases are involved in the reduction of the open-chain tetrapyrrole biliverdin IXa to the pink pigment phycoerythrobilin. The first reaction is catalyzed by 15,16-dihydrobiliverdin:ferredoxin oxidoreductase (PebA) and produces the unstable intermediate 15,16-dihydrobiliverdin (DHBV). This intermediate is subsequently channeled to and converted by phycoerythrobilin:ferredoxin oxidoreductase to the final product phycoerythrobilin. An on-column assay employing immobilized enzyme in combination with UV-Vis and fluorescence spectroscopy reveals that both enzymes transiently interact and that transfer of the intermediate is facilitated by a significantly higher binding affinity of DHBV toward phycoerythrobilin:ferredoxin oxidoreductase (PebB, EC 1.3.7.3). The intermediate DHBV is transferred via proximity channeling; Synechococcus sp. WH 8020 [Aras 2020]
- physiological function (phycobilins are light-harvesting pigments of cyanobacteria, red algae, and cryptophytes. The biosynthesis of phycoerythrobilin (PEB) is catalyzed by the subsequent action of two ferredoxin-dependent bilin reductases (FDBRs). 15,16-Dihydrobiliverdin (DHBV):ferredoxin oxidoreductase (PebA) catalyzes the two-electron reduction of biliverdin IXalpha to 15,16-DHBV, and PEB:ferredoxin oxidoreductase (PebB) reduces this intermediate further to PEB); Synechococcus sp. WH 8020 [Sommerkamp 2019]

Variants:
- analysis wether addition of PebB to the immobilized PebA-DHBV complex will result in the interaction of PebA and PebB and, therefore, cause retention of PebB on the column. Retention of PebB on the immobilized PebA column is not observed, but a transfer of almost all PebA-bound DHBV to PebB is seen, DHBV is washed off the column with regular washing buffer. in Synechococcus sp. WH8020, the genes encoding for pebA and pebB share an overlapping region. The pebA stop codon TGA is part of the pebB start codon ATG. In order to generate a translational fusion between pebA and pebB, a guanine base is inserted into the start-stop region of the pebAB-operon generating an artificial fusion of both enzymes, termed PebAgB. The newly generated codon GTG encodes for a valine residue, which then serves as a diminutive linker between PebA and PebB. This fusion protein is significantly different to the phage encoded PebS (EC 1.3.7.6), which is a homologue to PebA. But the fusion protein PebAgB shows PebS-like activity. Comparison of the PebAgB-catalyzed conversion of BV with an assay containing both PebA and PebB reveals no significant changes in velocity; Synechococcus sp. WH 8020 [Aras 2020]
- D105N (site-directed mutagenesis, altered substrate biliverdin binding compared to wild-type, the mutant shows 89% reduced activity compared to wild-type); Bradyrhizobium sp. ORS 278 [Ledermann 2018]
- D205N (site-directed mutagenesis, the mutant retains activity); Synechococcus sp. [Busch 2011]
- D84E (site-directed mutagenesis, the mutant retains activity); Synechococcus sp. [Busch 2011]
- D84N (site-directed mutagenesis, inactive mutant); Synechococcus sp. [Busch 2011]
- E76Q (site-directed mutagenesis, the mutant shows 80% reduced activity compared to wild-type); Bradyrhizobium sp. ORS 278 [Ledermann 2018]
- H88Q (site-directed mutagenesis, altered substrate biliverdin binding compared to wild-type, the mutant shows 95% reduced activity compared to wild-type); Bradyrhizobium sp. ORS 278 [Ledermann 2018]
- I86D (site-directed mutagenesis, inactive mutant); Bradyrhizobium sp. ORS 278 [Ledermann 2018]

Molecular weight:
- 28000 Da (SDS-PAGE); Synechococcus sp. [Frankenberg 2001]

pH optimum:
- 7.5; Microchaete diplosiphon [Dammeyer 2006]

Crystal structure:
- PebA in complex with substrate biliverdin IXalpha, hanging drop vapour diffusion method, 12-20 mg/ml protein in 0.1 M HEPE, pH 7.0, and 28% PEG 4000, 18°C, X-ray diffraction structure determination and analysis at 1.55 A resolution; Synechococcus sp. [Busch 2011]

Cloning:
- expressed in Escherichia coli; Synechococcus sp., Prochlorococcus sp., Nostoc punctiforme [Frankenberg 2001]
- expressed using a tac promoter-driven N-terminal GST fusion protein; Synechococcus sp. [Dammeyer 2006]
- expression in Escherichia coli; Guillardia theta, Synechococcus sp. [Overkamp 2014]
- gene pcyA or BRADO1265, CAL75167, phylogenetic analysis and tree, recombinant expression of GST-tagged enzyme in Escherichia coli strain BL21(DE3), coexpression of the chaperone pair GroES/GroEL; Bradyrhizobium sp. ORS 278 [Ledermann 2018]
- gene pebA, in Synechococcus sp. WH8020, the genes encoding for pebA and pebB share an overlapping region. The pebA stop codon TGA is part of the pebB start codon ATG, recombinant expression of a translational fusion between pebA and pebB, N-terminally Strep-tagged and C-terminally His-tagged PebAgB, recombinant expression of GST-tagged PebA in Escherichia coli BL21(DE3); Synechococcus sp. WH 8020 [Aras 2020]
- gene pebA, recombinant expression of GST-tagged enzyme in Escherichia coli; Synechococcus sp. WH 8020 [Sommerkamp 2019]
- gene pebA, recombinant expression of wild-type and mutant enzymes, native and selenomethionine-labeled PebA; Synechococcus sp. [Busch 2011]
- into pGEX-6P-3 vector for N-terminal fusion with glutathione S-transferase and transformed in Escherichia coli BL21(lambdaDE3) cells; Microchaete diplosiphon [Dammeyer 2006]

Purification:
- by two affinity chromatography steps to 90% purity and a third gel filtration step; Synechococcus sp., Microchaete diplosiphon [Dammeyer 2006]
- GST-tagged PebA forms inactive aggregates; Guillardia theta, Synechococcus sp. [Overkamp 2014]
- recombinant GST-tagged enzyme from Escherichia coli by ultrafiltration, glutathione affinity chromatography, and gel filtration; Synechococcus sp. WH 8020 [Sommerkamp 2019]
- recombinant GST-tagged enzyme from Escherichia coli strain BL21(DE3) by glutathione affinity chromatography, ultrafiltration, and gel filtration; Bradyrhizobium sp. ORS 278 [Ledermann 2018]
- recombinant GST-tagged PebA from Escherichia coli strain BL21(DE3) by glutathione affinity chromatography, gel filtration, and ultrafiltration, recombinant tagged PebAgB by affinity chromatography; Synechococcus sp. WH 8020 [Aras 2020]

Names used:
- 15,16-DHBV:ferredoxin oxidoreductase; Synechococcus sp. [Busch 2011]
- 15,16-dihydrobiliverdin:ferredoxin oxidoreductase; Synechococcus sp. WH 8020 [Aras 2020, Sommerkamp 2019]
- BRADO1265; Bradyrhizobium sp. ORS 278 [Ledermann 2018]
- DHBV:ferredoxin oxidoreductase; Synechococcus sp. WH 8020 [Sommerkamp 2019]
- FDBR; Bradyrhizobium sp. ORS 278 [Ledermann 2018]
- ferredoxin-dependent bilin reductase; Synechococcus sp., Bradyrhizobium sp. ORS 278 [Busch 2011, Ledermann 2018]
- GtPEBA; Synechococcus sp. WH 8020 [Sommerkamp 2019]
- PcyA; Bradyrhizobium sp. ORS 278 [Ledermann 2018]
- PebA; Microchaete diplosiphon, Synechococcus sp., Guillardia theta, Synechococcus sp. WH 8020 [Alvey 2003, Dammeyer 2006, Busch 2011, Overkamp 2014, Aras 2020, Sommerkamp 2019]

References:
[Frankenberg 2001] Frankenberg, N.; Mukougawa, K.; Kohchi, T.; Lagarias, J.C. Functional genomic analysis of the HY2 family of ferredoxin-dependent bilin reductases from oxygenic photosynthetic organisms (2001), Plant Cell, 13, 965-978.
[Alvey 2003] Alvey, R.M.; Karty, J.A.; Roos, E.; Reilly, J.P.; Kehoe, D.M. Lesions in phycoerythrin chromophore biosynthesis in Fremyella diplosiphon reveal coordinated light regulation of apoprotein and pigment biosynthetic enzyme gene expression (2003), Plant Cell, 15, 2448-2463.
[Dammeyer 2006] Dammeyer, T.; Frankenberg-Dinkel, N. Insights into phycoerythrobilin biosynthesis point toward metabolic channeling (2006), J. Biol. Chem., 281, 27081-27089.
[Busch 2011] Busch, A.W.; Reijerse, E.J.; Lubitz, W.; Frankenberg-Dinkel, N.; Hofmann, E. Structural and mechanistic insight into the ferredoxin-mediated two-electron reduction of bilins (2011), Biochem. J., 439, 257-264.
[Overkamp 2014] Overkamp, K.; Gasper, R.; Kock, K.; Herrmann, C.; Hofmann, E.; Frankenberg-Dinkel, N. Insights into the biosynthesis and assembly of cryptophycean phycobiliproteins (2014), J. Biol. Chem., 289, 26691-26707 .
[Ledermann 2018] Ledermann, B.; Schwan, M.; Sommerkamp, J.A.; Hofmann, E.; Beja, O.; Frankenberg-Dinkel, N. Evolution and molecular mechanism of four-electron reducing ferredoxin-dependent bilin reductases from oceanic phages (2018), FEBS J., 285, 339-356 .
[Aras 2020] Aras, M.; Hartmann, V.; Hartmann, J.; Nowaczyk, M.M.; Frankenberg-Dinkel, N. Proximity channeling during cyanobacterial phycoerythrobilin synthesis (2020), FEBS J., 287, 284-294 .
[Sommerkamp 2019] Sommerkamp, J.; Frankenberg-Dinkel, N.; Hofmann, E. Crystal structure of the first eukaryotic bilin reductase GtPEBB reveals a flipped binding mode of dihydrobiliverdin (2019), J. Biol. Chem., 294, 13889-13901 .